6-Keto-PGE1 (cpd03551) in ModelSEED biochemistry

formula C20H31O6, charge -1, mass 367.0; SMILES CCCCC[C@H](O)/C=C/[C@H]1[C@H](O)CC(=O)[C@@H]1CC(=O)CCCCC(=O)[O-]; InChIKey ROUDCKODIMKLNO-CTBSXBMHSA-M

Synonyms: 6-Keto-prostaglandin E1; 6-keto-prostaglandin E1; 6-oxo-PGE1; 6-oxo-prostaglandin E1

KEGG C05962; MetaCyc CPD-24690

Formed in:
- 6-Keto-PGF1a + A <=> 6-Keto-PGE1 + AH2 (rxn06841)
- NADP + 6-Keto-PGF1a <=> NADPH + H+ + 6-Keto-PGE1 (rxn59500)